Metabolic pathways and relative levels of metabolites in cucumbers from two different soils
Metabolomics Reveals the Effects of Nitrogen/Phosphorus/Potassium (NPK) Fertilizer Levels on Cucumber Fruit Raised in Different Nutrient Soils. Na-Rae Lee, et al. Metabolites. 2024 Feb;14(2). PMC10891504, F2

Metabolic pathways and relative levels of metabolites in cucumbers from two different soils. The relative levels of metabolites are represented as fold changes normalized using the average of all values. The metabolic pathway was modified based on the KEGG database (https://www.genome.jp/kegg/). L, low-nutrient soil; H, high-nutrient soil
